Pathway figure: Alterations in the mammalian Hippo signaling pathway alter FLNA phosphorylation
Paper: Mob2 Insufficiency Disrupts Neuronal Migration in the Developing Cortex. Adam C. O’Neill, et al. Front Cell Neurosci. 2018;12:57. PMC5857600, F5
Possible Homo sapiens genes, matched automatically to the figure's text: FAT4, DCHS1, MST1, LATS1, LATS2, MOB2

Caption: Alterations in the mammalian Hippo signaling pathway alter FLNA phosphorylation. A schematic depicting the potential link between the Hippo signaling pathway and FLNA phosphorylation as outlined in this study. MST1/2 kinases (also known as “Hippo”), activated by FAT4/DCHS1, induces phosphorylation of YAP and NDR kinases. Phosphorylation of YAP leads to its degradation in the cytoplasm, while reduced activity of MST (e.g., via loss of DCHS1 activity) attenuates YAP phosphorylation and results in its translocation in the nucleus where it promotes changes to transcription. Phosphorylation of NDR1/2 facilitates its kinase activity. NDR1/2 kinases are further modulated by MOB1 (not shown) and MOB2 either positively or negatively, respectively. NDR1/2 kinases regulate the phosphorylation of the MEKK family of proteins, known modulators of FLNA phosphorylation (at site Ser2152) and activity. In addition to disrupting nucleus-cilia coupling, reduced levels of MOB2 where seen in this study to induce changes in FLNA phosphorylation. A feature which could be mediated by the MEKK kinases given the associated supporting information.
